cupric chloride
Poecilia vivipara, Comparative Toxicogenomics Database, MeSH C029892

Cupric chloride results in increased expression of protein:
- CAT, GSR (PMID 23721848)

Effects on cell and tissue processes:
- cupric chloride results in increased lipid oxidation, in Liver (PMID 23721848)
- cupric chloride results in increased lipid oxidation, in Gills (PMID 23721848)
- cupric chloride results in increased lipid oxidation, in Muscle, Skeletal (PMID 23721848)
- cupric chloride results in increased nuclear fragmentation involved in apoptotic nuclear change, in Erythrocytes (PMID 23721848)
- cupric chloride results in decreased positive regulation of reactive oxygen species biosynthetic process, in Muscle, Skeletal (PMID 23721848)
- cupric chloride results in increased positive regulation of reactive oxygen species biosynthetic process, in Liver (PMID 23721848)
- cupric chloride results in increased positive regulation of reactive oxygen species biosynthetic process, in Gills (PMID 23721848)
- cupric chloride results in decreased positive regulation of superoxide dismutase activity, in Liver (PMID 23721848)
- cupric chloride results in decreased positive regulation of superoxide dismutase activity, in Gills (PMID 23721848)
